CellML model, repository ModelEngineering/ExplorerSB: Markovian Models of Low and High Activity Levels of Cardiac Ryanodine Receptors

Publication: PMID 11371448

This CellML model represents the 'low' Markovian model of the RyR channel activity. The model runs in both OpenCell and COR and the units are consistent. Unfortunately, there are no comparable figures in the published paper for a curation check of the CellML model results.
ABSTRACT: The modal gating behavior of single sheep cardiac sarcoplasmic reticulum (SR) Ca2+-release/ryanodine receptor (RyR) channels was assessed. We find that the gating of RyR channels spontaneously shifts between high (H) and low (L) levels of activity and inactive periods where no channel openings are detected (I). Moreover, we find that there is evidence for multiple gating modes within H activity, which we term H1 and H2 mode. Our results demonstrate that the underlying mechanisms regulating gating are similar in native and purified channels. Dwell-time distributions of L activity were best fitted by three open and five closed significant exponential components whereas dwell-time distributions of H1 activity were best fitted by two to three open and four closed significant exponential components. Increases in cytosolic [Ca2+] cause an increase in open probability (Po) within L activity and an increase in the probability of occurrence of H activity. Open lifetime distributions within L activity were Ca2+ independent whereas open lifetime distributions within H activity were Ca2+ dependent. This study is the first attempt to estimate RyR single-channel kinetic parameters from sequences of idealized dwell-times and to develop kinetic models of RyR gating using the criterion of maximum likelihood. We propose distinct kinetic schemes for L, H1, and H2 activity that describe the major features of sheep cardiac RyR channel gating at these levels of activity.
The original paper reference is cited below:
Markovian Models Of Low And High Activity Levels Of Cardiac Ryanodine Receptors, Elena Saftenku, Alan J. Williams and Rebecca Sitsapesan, 2001, Biophysical Journal, 80, 2727-2741. PubMed ID: 11371448

Component C1
  values: C1 = 0.125
  d(C1)/dtime = C2C1 * C2 - C1C2 * Ca * C2
Component C2
  values: C2 = 0.125
  d(C2)/dtime = C1C2 * Ca * C1 + C3C2 * C3 + C5C2 * C5 - (C2C1 * C2 + C2C3 * Ca * C2 + C2C5 * C2)
Component C3
  values: C3 = 0.125
  d(C3)/dtime = C2C3 * Ca * C2 + O1C3 * O1 + O3C3 * O3 + O2C3 * O2 - (C3C2 * C3 + C3O1 * C3 + C3O2 * C3 + C3O3 * C3)
Component C4
  values: C4 = 0.125
  d(C4)/dtime = O2C4 * O2 + O3C4 * O3 - (C4O2 * C4 + C4O3 * C4)
Component C5
  values: C5 = 0.125
  d(C5)/dtime = C2C5 * C2 - C5C2 * C5
Component O1
  values: O1 = 0.125
  d(O1)/dtime = C3O1 * C3 - O1C3 * O1
Component O2
  values: O2 = 0.125
  d(O2)/dtime = C3O2 * C3 + C4O2 * C4 - (O2C3 * O2 + O2C4 * O2)
Component O3
  values: O3 = 0.125
  d(O3)/dtime = C3O3 * C3 + C4O3 * C4 - (O3C3 * O3 + O3C4 * O3)
Component reaction_constants
  values: C1C2 = 2.5 second order rate constant, C2C1 = 13.3 first order rate constant, C2C3 = 68 second order rate constant, C3C2 = 8000 first order rate constant, C3O2 = 17 first order rate constant, O2C3 = 92 first order rate constant, O2C4 = 1900 first order rate constant, C4O2 = 520 first order rate constant, C3O3 = 14 first order rate constant, O3C3 = 138 first order rate constant, O3C4 = 300 first order rate constant, C4O3 = 46 first order rate constant, C3O1 = 1100 first order rate constant, O1C3 = 3400 first order rate constant, C2C5 = 0.13 first order rate constant, C5C2 = 3.6 first order rate constant, Ca = 20 micromolar